Reaction: N-acetyl-D-galactosamine (MNXM1105933) + 5-dehydro-4-deoxy-2-O-sulfo-D-glucuronate (MNXM6918) = 4-deoxy-Delta(4)-beta-D-GlcpA2S-(1->3)-beta-D-GalpNAc (MNXM6876) + H2O (WATER)
Mass and charge balanced.
Compounds:
- N-acetyl-D-galactosamine (MNXM1105933; chebi:28037), C8H15NO6, charge 0, SMILES CC(=O)N[C@H]1C(O)O[C@H](CO)[C@H](O)[C@@H]1O
- 5-dehydro-4-deoxy-2-O-sulfo-D-glucuronate (MNXM6918; chebi:63278), C6H6O9S, charge -2, SMILES O=C[C@H](OS(=O)(=O)[O-])[C@@H](O)CC(=O)C(=O)[O-]
- 4-deoxy-Delta(4)-beta-D-GlcpA2S-(1->3)-beta-D-GalpNAc (MNXM6876; chebi:63274), C14H19NO14S, charge -2, SMILES CC(=O)N[C@@H]1[C@@H](O[C@@H]2OC(C(=O)[O-])=C[C@H](O)[C@H]2OS(=O)(=O)[O-])[C@@H](O)[C@@H](CO)O[C@H]1O
- H2O (WATER; mnx:WATER), H2O, charge 0, SMILES [H]O[H]

The same reaction in each source database:
- MetaCyc: 4-deoxy-beta-D-gluc-4-enuronosyl-2-sulfate-(1,3)-N-acetyl-beta-D-galactosamine + H2O => 5-dehydro-4-deoxy-2-O-sulfo-D-glucuronate + N-acetyl-D-galactosamine
- ModelSEED: H2O + 3-(4-deoxy-beta-D-gluc-4-enuronosyl)-2-O-sulfate-N-acetyl-D-galactosamine = N-acetyl-D-galactosamine + 5-dehydro-4-deoxy-2-O-sulfo-D-glucuronate

Names: gellan tetrasaccharide unsaturated glucuronosyl hydrolase; unsaturated chondroitin disaccharide hydrolase
EC numbers: 3.2.1.179 (gellan tetrasaccharide unsaturated glucuronosyl hydrolase); 3.2.1.180 (unsaturated chondroitin disaccharide hydrolase)
Source identifiers: MetaCyc RXN-14021, ModelSEED rxn47596
MetaNetX MNXR118486
